Lysine metabolism

Organism: Cryptosporidium hominis TU502
Source: Library of Apicomplexan Metabolic Pathways (LAMP)

Enzymes:
- Saccharopine dehydrogenase; EC Number: 1.5.1.7; Gene id: Chro.40088
- Histone-lysine N-methyltransferase; EC Number: 2.1.1.43; Gene id: Chro.10248
- Histone-lysine N-methyltransferase; EC Number: 2.1.1.43; Gene id: Chro.40051
- Histone-lysine N-methyltransferase; EC Number: 2.1.1.43; Gene id: Chro.40234
- Histone-lysine N-methyltransferase; EC Number: 2.1.1.43; Gene id: Chro.70122
- Acylaminoacyl-peptidase; EC Number: 3.4.19.1; Gene id: Chro.50405
- Lysine-tRNA ligase; EC Number: 6.1.1.6; Gene id: Chro.40267
- other listed genes: Chro.trn003, Chro.trn010, Chro.trn034

Lysine is an essential amino acid in most Apicomplexa species as in humans and need to be utilised from host. The exception to this is the cyst forming Coccidians such as Toxoplasma gondii and Neospora caninum. The Cryptosporidia species possess the gene for the enzyme saccharopine dehydrogenase which converts lysine to saccharopine which can be degraded to 2-oxodipate in the host. The other enzymes involved in lysine degradation in Plasmodia and cyst forming Coccidia are absent in Cryptosporidia. This pathway also includes large number of genes coding histone-lysine N-methyltransferase which catalyses protein methylation.
List of genes annotated as tRNA-Lys in C. hominis genome

Sources and fates of metabolites:
- substrate Lysine, from Host
- product Saccharopine, used in Host?
